Relations of Homo sapiens CDCA3 in Comparative Toxicogenomics Database, through Pathway Commons
This database curates links between chemicals and genes. Its gene-to-gene pairs are inferred by rule, often only because both genes are linked to the same chemical, so the cited papers may not show a direct effect.

CDCA3 has its expression controlled by ESR1 [PMID 18310284]; ESR2 [PMID 18310284].
CDCA3 is affected by (-)-demecolcine [PMID 23649840]; (-)-epigallocatechin 3-gallate [PMID 22079256]; 17beta-estradiol [PMID 19167446]; 2,2',4,4'-Tetrabromodiphenyl ether [PMID 31173147]; 2,3,7,8-tetrachlorodibenzodioxine [PMID 21802500, 32109520, 33387578, 34747641]; 2-methylcholine [PMID 21179406]; 5-aza-2'-deoxycytidine [PMID 23300844]; Arsenic [PMID 25304211]; Copper [PMID 20971185]; Dasatinib [PMID 20579391]; Enterolactone [PMID 19167446]; FR900359 [PMID 37730182]; N-Nitrosopyrrolidine [PMID 32234424]; O-methyleugenol [PMID 32234424]; Resveratrol [PMID 19167446]; Vincristine [PMID 23649840]; aflatoxin B1 [PMID 27153756, 32234424]; all-trans-retinoic acid [PMID 16249480, 33167477]; antimycin A [PMID 33512557]; aristolochic acid A [PMID 33212167]; azathioprine [PMID 22623647]; azoxystrobin [PMID 33512557]; benzo[a]pyrene [PMID 17942131, 20064835, 21802500]; benzo[a]pyrene diol epoxide I [PMID 19150397, 20018196, 20382639]; bis(2-chloroethyl) sulfide [PMID 25102026].
CDCA3 is affected by bisphenol A [PMID 25181051, 29097150, 29275510, 30816183, 30903817, 32145629 and 2 more]; cadmium atom [PMID 21120746]; calcitriol [PMID 21592394]; carbamazepine [PMID 25979313]; cisplatin [PMID 21858171, 23300844]; cobalt dichloride [PMID 19320972, 19376846]; copper(II) oxide [PMID 22077320]; coumarin [PMID 35688186]; coumestrol [PMID 18310284, 19167446]; cyclosporin A [PMID 17942131, 19159671, 21632981, 25562108]; diallyl trisulfide [PMID 34995734]; dibutyl phthalate [PMID 36828243]; diethylstilbestrol [PMID 36621641]; dioxygen [PMID 26516004]; doxorubicin [PMID 29803840]; ivermectin [PMID 32959892]; leflunomide [PMID 24136188, 28988120]; palbociclib [PMID 22869556]; paracetamol [PMID 17942131, 29067470, 33387578]; perfluorononanoic acid [PMID 32588087]; perfluorooctanoic acid [PMID 26879310, 36326898]; phenethyl isothiocyanate [PMID 26678675]; piroxicam [PMID 21858171]; potassium chromate [PMID 22079256]; progesterone [PMID 21795739, 23012394, 23018184].
CDCA3 is affected by propanal [PMID 26079696]; quercetin [PMID 21632981]; silicon dioxide [PMID 25895662]; sodium arsenite [PMID 28589171, 29301061, 34032870]; sunitinib [PMID 31533062]; temozolomide [PMID 31758290]; tert-butyl hydroperoxide [PMID 15336504]; testosterone [PMID 21592394]; triclosan [PMID 30510588]; tunicamycin [PMID 22378314]; urethane [PMID 28818685]; valproic acid [PMID 28001369].